Automatic matches of the figure's words to Homo sapiens gene names (unchecked): ATF6, XBP1, PPIC, ATF4, SEL1L, EDEM1, HERPUD1, ATF3

Caption: ER remodeling and UPR activation during flavivirus infection and cellular stress. Flavivirus infection, along with other cellular stressors, drives extensive remodeling of the endoplasmic reticulum (ER) and activates the unfolded protein response (UPR). Viral replication occurs on ER-derived membranes, where synthesis of the viral polyprotein and accumulation of viral proteins increase membrane demand and impose protein-folding stress. These conditions initiate UPR signaling through three canonical branches: PERK, IRE1, and ATF6. PERK activation leads to phosphorylation of eIF2α and induction of ATF4-dependent stress responses. IRE1 promotes splicing of XBP1 mRNA, resulting in transcriptional programs that support ER expansion, protein folding, and lipid metabolism. ATF6 is transported to the Golgi, where proteolytic cleavage releases its active form to drive expression of ER chaperones. Collectively, these pathways reprogram ER function to increase folding capacity, lipid synthesis, and membrane biogenesis, creating conditions that support viral replication while preserving ER homeostasis
Paper: Flavivirus-Induced ER Stress and Unfolded Protein Response: A Central Hub Linking Lipid Droplet Remodeling and Viral Replication. Imaan Muhammad, et al. Viruses. 2026 May;18(5). PMC13211393, F1
Pathway figure: ER remodeling and UPR activation during flavivirus infection and cellular stress
